Pathway: chorismate biosynthesis
Organism: Campylobacter jejuni (strain RM1221)

Class: Metabolic intermediate biosynthesis

Sub-pathway: chorismate from D-erythrose 4-phosphate and phosphoenolpyruvate
Step 2 of 7: 3-dehydroquinate synthase, gene aroB (CJE1088), UniProt Q5HUF4, EC 4.2.3.4
  7-phospho-2-dehydro-3-deoxy-D-arabino-heptonate = 3-dehydroquinate + phosphate [RHEA:21968]
  Cofactors: NAD(+), Co(2+), Zn(2+)
  Location: Cytoplasm
  Evidence for the pathway: by sequence model
Step 3 of 7: 3-dehydroquinate dehydratase, gene aroQ (CJE0063), UniProt Q5HX97, EC 4.2.1.10
  3-dehydroquinate = 3-dehydroshikimate + H2O [RHEA:21096]
  Function: Catalyzes a trans-dehydration via an enolate intermediate.
  Evidence for the pathway: by sequence model
Step 6 of 7: 3-phosphoshikimate 1-carboxyvinyltransferase, gene aroA (CJE0974), UniProt Q5HUR3, EC 2.5.1.19
  3-phosphoshikimate + phosphoenolpyruvate => 5-O-(1-carboxyvinyl)-3-phosphoshikimate + phosphate [RHEA:21256]
  Location: Cytoplasm
  Evidence for the pathway: by sequence model
Step 7 of 7: Chorismate synthase, gene aroC (CJE1806), UniProt Q5HSF9, EC 4.2.3.5
  5-O-(1-carboxyvinyl)-3-phosphoshikimate = chorismate + phosphate [RHEA:21020]
  Cofactors: FMNH2
  Evidence for the pathway: by sequence model
